Correlation of Glucose Metabolism with Cancer and Intervention with Traditional Chinese Medicine
Correlation of Glucose Metabolism with Cancer and Intervention with Traditional Chinese Medicine. Gui-hua Lai, et al. Evid Based Complement Alternat Med. 2022;2022:2192654. PMC9586738, F1

Reprogramming of glucose metabolism in cancer. Glucose metabolism-related enzymes and transporting proteins in cancer: the expression of GLUT1, GLUT2, SGLT, HK1, HK2, GPI, PFKFB3, PFKFB4, PFK1, ALDOA, ALDOB, TPI, GAPDH, PGK1, PGAM1, ENO1, PKM1, PKM2, LDHA, LDHB, and MCT4 are upregulated in the cancer glycolysis pathway. Different molecules affected in tumor cells like KRAS, AKT, c-MYC, LncRNA, HIF-1α, mTORC-1, and RAS promote, while p53 inhibits the expression of glycolytic proteins and enzymes which regulate cancer cell's glucose metabolism.

Possible Homo sapiens genes, matched automatically to the figure's text: KRAS, F2, HK1, PFKFB3, GPI, LDHA, LDHB, ALDOA, ALDOB, GAPDH, MTOR
